# MAP2K5
Organism: Homo sapiens
Identifier: Q13163
Protein name: Dual specificity mitogen-activated protein kinase kinase 5

Regulation collected from pathway and interaction resources:
- MAP3K3 (Mitogen-activated protein kinase kinase kinase 3) activates MAP2K5 [Cui2007, HINT, HPRD, InnateDB, IntAct, KEGG, Lit-BM-17, NetPath, REACH, SIGNOR, SPIKE, SignaLink3, Wang; PMID 10593883, 11073940, 12813044, 14743216, 16861740, 24975362, 32707033, 33961781, 17985933, 25241761, 19903815, 25861671, 12912994, 16189514, 23331499]
- MAP3K2 (Mitogen-activated protein kinase kinase kinase 2) activates MAP2K5 [Cui2007, HINT, HPRD, IntAct, KEGG, Lit-BM-17, NCI-PID, REACH, SIGNOR, SPIKE, SignaLink3, Wang; PMID 11073940, 24975362, 32707033, 33961781, 21988832, 19903815, 25861671, 12912994, 11274363, 23331499]
- MAPK7 (Mitogen-activated protein kinase 7) activates MAP2K5 [HINT, HPRD, HuRI, IntAct, KEGG, Kinexus, Lit-BM-17, NetPath, PhosphoNetworks, PhosphoPoint, PhosphoSite, REACH, RLIMS-P, SIGNOR, SPIKE, Wang, iPTMnet, phosphoELM; PMID 23382384, 24975362, 32707033, 33961781, 7759517, 32296183, 12628002, 9790194, 32023850, 16189514]
- MAP3K20 (Mitogen-activated protein kinase kinase kinase 20) activates MAP2K5 [SignaLink3; PMID 11042189, 23331499]
- MAP3K8 (Mitogen-activated protein kinase kinase kinase 8) activates MAP2K5 [SignaLink3, Wang; PMID 10669751, 23331499]
- PRKCI (Protein kinase C iota type) acts on MAP2K5 [Cui2007, HPRD, InnateDB, NetPath, PhosphoPoint, SPIKE, Wang; PMID 11158308, 16189514]
- PRKCZ (Protein kinase C zeta type) acts on MAP2K5 [Cui2007, HPRD, InnateDB, NetPath, PhosphoPoint, SPIKE, Wang; PMID 11158308, 16189514]
- GHR (Growth hormone receptor) activates MAP2K5 [SIGNOR; PMID 23612709]
- STAT3 (Signal transducer and activator of transcription 3) activates MAP2K5 [SPIKE, Wang; PMID 15378007]
- Signalling regulators without a cited paper, each activates MAP2K5: BDNF, MAP3K1, NGF, NTF3, NTRK1 [Wang]; GNA12, STAT5B [Cui2007, Wang]
- AR (Androgen receptor) regulates transcription of MAP2K5 [HTRIdb; PMID 20610535]
- FOXP3 (Forkhead box protein P3) regulates transcription of MAP2K5 [HTRIdb; PMID 20554955]
- REST (RE1-silencing transcription factor) represses transcription of MAP2K5 [ExTRI, NTNU.Curated; PMID 23022299]
- STAT3 (Signal transducer and activator of transcription 3) induces transcription of MAP2K5 [ExTRI, NTNU.Curated, TFactS, DoRothEA confidence D; PMID 15378007]
- Small molecules without a cited paper, each acts on MAP2K5: 10288191, 11707110, 16222096, 44462760 [CancerDrugsDB]
- Phosphorylation at Ser129 by MAPK7 [KEA, PhosphoSite, REACH, SIGNOR, phosphoELM; PMID 12628002, 32023850]
- Phosphorylation at Ser137 by MAPK7 [KEA, PhosphoSite, REACH, RLIMS-P, SIGNOR, phosphoELM; PMID 12628002, 32023850]
- Phosphorylation at Ser142 by MAPK7 [HPRD, KEA, PhosphoSite, REACH, SIGNOR, phosphoELM; PMID 12628002, 32023850]
- Phosphorylation at Ser149 by MAPK7 [KEA, PhosphoSite, REACH, SIGNOR, phosphoELM; PMID 12628002, 32023850]
- Binding partners, no direction known: CDC42BPB [SPIKE; PMID 20936779]; GATA1 [Cui2007, Wang]; HCK [Cui2007, Wang]; HSP90AB1 [HINT, IntAct; PMID 32707033, 22939624]; MAP2K5 [HINT, NetPath; PMID 7759517, 11158308, 9790194]; PARD6A [HPRD, Lit-BM-17; PMID 12813044]; YWHAZ [SPIKE; PMID 20936779]

Intercellular roles and location: intracellular, receptor
NetPath pathways: Brain-derived neurotrophic factor (BDNF); Epidermal growth factor receptor (EGFR); Tumor necrosis factor (TNF) alpha
SignaLink pathways: Receptor tyrosine kinase